Organism: Homo sapiens
Cofactors: Pyridoxal 5'-phosphate
EC: 2.6.1.2
Copies in the complex: 2

Reactions catalysed:
L-Alanine + Oxoglutaric acid <=> L-Glutamic acid + Pyruvic acid
P1,P4-Bis(5'-uridyl) tetraphosphate + Water + Oxygen => Uridine triphosphate + Uridine 5'-monophosphate

Function:
Catalyzes the reversible transamination between alanine and 2-oxoglutarate to form pyruvate and glutamate. Participates in cellular nitrogen metabolism and also in liver gluconeogenesis starting with precursors transported from skeletal muscles (By similarity).

Enzyme or complex: Alanine aminotransferase 1 (GPT, UniProt P24298)